Text mining of the figure suggests these Homo sapiens genes: ATP8A2, CCL3, IL18, IL6, TNF, P2RY2

Caption: The P2Y2R signaling pathway could play a considerable role in the development of neuronal regeneration and angiogenesis to affect functional recovery in rats following SCI.
Paper: P2Y2 Receptor Mediated Neuronal Regeneration and Angiogenesis to Affect Functional Recovery in Rats with Spinal Cord Injury. Ruidong Cheng, et al. Neural Plast. 2022;2022:2191011. PMC8828345, F7
Pathway figure: P2Y2 Receptor Mediated Neuronal Regeneration and Angiogenesis to Affect Functional Recovery in Rats with Spinal Cord Injury
